Interrelationships between reactive oxygen species (ROS, antioxidant defense system, nitric oxide (NO), and hydrogen sulfide (H2S) signaling system in the kidney to control blood pressure and renal function
Early-Life Programming and Reprogramming of Adult Kidney Disease and Hypertension: The Interplay between Maternal Nutrition and Oxidative Stress. Chien-Ning Hsu, et al. Int J Mol Sci. 2020 May;21(10):3572. PMC7278949, F2

Schematic representation of the interrelationships between reactive oxygen species (ROS, antioxidant defense system, nitric oxide (NO), and hydrogen sulfide (H2S) signaling system in the kidney to control blood pressure and renal function. Imbalanced nutrition can activate reactive oxygen species (ROS) and reactive nitrogen species (RNS), leading to kidney damage and vasoconstriction. Several oxidative enzymes can produce superoxide anion (O2−), such as NADPH oxidase, xanthine oxidase, and mitochondrial respiration. The superoxide anion can interact with nitric oxide (NO) to form peroxynitrite (ONOO−). Hydrogen peroxide (H2O2) and hydroxyl anion (OH−) are reactive byproducts of superoxide. These ROS can be produced via superoxide dismutase (SOD), catalase, or glutathione peroxidase (GPx). On the other hand, dietary nutrients provide L-arginine and L-methionine for the synthesis of NO and H2S, respectively. Both NO and H2S are vasodilators and play a key role in maintaining renal physiology. While L-arginine can also be posttranslational methylation to form asymmetric or symmetric dimethylarginine (ADMA or SDMA), both are endogenous inhibitors of nitric oxide synthase (NOS). There is a relationship between the L-arginine-NO and the H2S-synthesizing pathway. The protein arginine methyltransferases (PRMTs) methylate L-arginine to generate ADMA/SDMA and concurrently demethylate methionine to form homocysteine. S-adenosylmethionine (SAM) is used as a substrate for methyl transfers that yield S-adenosylhomocysteine (SAH). Homocysteine can further be broken down to generate L-cysteine and glutathione.

Text mining of the figure suggests these Mus musculus genes: Cat, H2-S, oh
